The RhoGEF2 effector pathway required for cooperation with RasACT in tumorigenesis
In Drosophila, RhoGEF2 cooperates with activated Ras in tumorigenesis through a pathway involving Rho1–Rok–Myosin-II and JNK signalling. Peytee Khoo, et al. Dis Model Mech. 2013 May;6(3):661-678. PMC3634650, F10

Model of the RhoGEF2 effector pathway required for cooperation with RasACT in tumorigenesis. Expression of RasACT (or RafGOF) alone promotes proliferation and blocks apoptosis, which contributes to the tumour growth. Our epistasis experiments show that RhoGEF2 acts via Rho1–Rok–Myosin-II activity in its cooperation with activated Ras signalling in tumorigenesis. Rho1, Rok and Myosin II are required downstream of RhoGEF2 for JNK activation. Activation of Rok (RokCAT) or Myosin II activity (SqhEE) only robustly promotes JNK activation in cooperation with RasACT. JNK promotes tumour invasion, and blocks differentiation and pupation, which contributes to the tumour growth during the extended larval stage. Myosin II activity has been documented by others to result in increased F-actin contractility and cell shape changes, but might also contribute to tumour growth in combination with RasACT.

Candidate Drosophila melanogaster genes, from OCR of the figure and alias matching: Raf, RhoGEF2, Rho1, Rok
